enabled by PPH22 Scer
GO-CAM causal activity model. Organism: Saccharomyces cerevisiae S288C.

Activities:
1. activity of PPH22 [genetic interaction: PMID 12820961]
   is causally upstream of or within regulation of TORC1 signaling [genetic interaction: PMID 12820961]

Gene products: PPH22